# Recurrent metabolic crises with variable encephalomyopathic features
KEGG disease H02701
Category: Inherited metabolic disorder, Mitochondrial disease

Recurrent metabolic crises with variable encephalomyopathic features and neurologic regression (MECREN) is a novel form of mitochondrial myopathy. It has been reported that mutations in SLC25A42 cause this disease. SLC25A42 gene encodes an inner mitochondrial membrane protein that imports Coenzyme A into the mitochondrial matrix. Recently, it has been reported that mutations in TANGO2 cause recurrent metabolic crises with rhabdomyolysis, cardiac arrhythmias, and neurodegeneration (MECRCN).

Genes
(MECREN) SLC25A42 (solute carrier family 25 member 42)
(MECRCN) TANGO2 (transport and golgi organization 2 homolog)

Subgroups
Recurrent metabolic crises with variable encephalomyopathic features and neurologic regression (MECREN)
Recurrent metabolic crises with rhabdomyolysis, cardiac arrhythmias, and neurodegeneration (MECRCN)

Classification
Human diseases in ICD-11 classification > 08 Diseases of the nervous system > Diseases of neuromuscular junction or muscle > Primary disorders of muscles > 8C73  Mitochondrial myopathies

Cross-references
ICD-11: 8C73.Y
OMIM: 618416 616878

References
Almannai M et al. Expanding the phenotype of SLC25A42-associated mitochondrial encephalomyopathy. Clin Genet 93:1097-1102 (2018) doi:10.1111/cge.13210
Shamseldin HE et al. Mutation of the mitochondrial carrier SLC25A42 causes a novel form of mitochondrial myopathy in humans. Hum Genet 135:21-30 (2016) PMID:26541337 [MECREN]
Kremer LS et al. Bi-allelic Truncating Mutations in TANGO2 Cause Infancy-Onset Recurrent Metabolic Crises with Encephalocardiomyopathy. Am J Hum Genet 98:358-62 (2016) PMID:26805782 [MECRCN]
